BioModels BIOMD0000000505: vanEunen2013 - Network dynamics of fatty acid β-oxidation (steady-state model) (part 2 of 3)

Organism: Rattus
Publication: PMID 23966849
Annotated as: GO:0019395, GO:0005739

vanEunen2013 - Network dynamics of fatty acid β-oxidation (steady-state model)
Lipid metabolism plays an important role in the development of metabolic syndrome, a major risk factor for cardiovascular disease and diabetes. This model gives insights into the response of lipid oxidation to dietart and medical interventions. The model predicts the rate of lipid oxidation and the time course of most acyl carnitines. There are two models described in the paper, (i) steady-state model [ BIOMD0000000505 ], (ii) time-course model [ BIOMD0000000506 ]. This model corresponds to the steady-state model.
This model is described in the article:
Biochemical competition makes fatty-acid β-oxidation vulnerable to substrate overload.
van Eunen K, Simons SM, Gerding A, Bleeker A, den Besten G, Touw CM, Houten SM, Groen BK, Krab K, Reijngoud DJ, Bakker BM.
PLoS Comput Biol. 2013;9(8):e1003186.
Abstract:
Fatty-acid metabolism plays a key role in acquired and inborn metabolic diseases. To obtain insight into the network dynamics of fatty-acid β-oxidation, we constructed a detailed computational model of the pathway and subjected it to a fat overload condition. The model contains reversible and saturable enzyme-kinetic equations and experimentally determined parameters for rat-liver enzymes. It was validated by adding palmitoyl CoA or palmitoyl carnitine to isolated rat-liver mitochondria: without refitting of measured parameters, the model correctly predicted the β-oxidation flux as well as the time profiles of most acyl-carnitine concentrations. Subsequently, we simulated the condition of obesity by increasing the palmitoyl-CoA concentration. At a high concentration of palmitoyl CoA the β-oxidation became overloaded: the flux dropped and metabolites accumulated. This behavior originated from the competition between acyl CoAs of different chain lengths for a set of acyl-CoA dehydrogenases with overlapping substrate specificity. This effectively induced competitive feedforward inhibition and thereby led to accumulation of CoA-ester intermediates and depletion of free CoA (CoASH). The mitochondrial [NAD⁺]/[NADH] ratio modulated the sensitivity to substrate overload, revealing a tight interplay between regulation of β-oxidation and mitochondrial respiration.

27. vmcadC6: C6AcylCoAMAT [VMAT] <=> C6EnoylCoAMAT [VMAT] + FADHMAT [VMAT]
   modifiers: C12AcylCoAMAT [VMAT] (lowers the rate), C10AcylCoAMAT [VMAT] (lowers the rate), C8AcylCoAMAT [VMAT] (lowers the rate), C4AcylCoAMAT [VMAT] (lowers the rate), FADtMAT [VMAT] (raises the rate), C12EnoylCoAMAT [VMAT] (lowers the rate), C10EnoylCoAMAT [VMAT] (lowers the rate), C8EnoylCoAMAT [VMAT] (lowers the rate), C4EnoylCoAMAT [VMAT] (lowers the rate), C6AcylCoAMAT [VMAT], C6EnoylCoAMAT [VMAT], FADHMAT [VMAT]
   rate = MCAD(sfmcadC6, Vmcad, KmmcadC6AcylCoAMAT, KmmcadC12AcylCoAMAT, KmmcadC10AcylCoAMAT, KmmcadC8AcylCoAMAT, KmmcadC4AcylCoAMAT, KmmcadFAD, KmmcadC6EnoylCoAMAT, KmmcadC12EnoylCoAMAT, KmmcadC10EnoylCoAMAT, KmmcadC8EnoylCoAMAT, KmmcadC4EnoylCoAMAT, KmmcadFADH, Keqmcad, C6AcylCoAMAT, C12AcylCoAMAT, C10AcylCoAMAT, C8AcylCoAMAT, C4AcylCoAMAT, FADtMAT, C6EnoylCoAMAT, C12EnoylCoAMAT, C10EnoylCoAMAT, C8EnoylCoAMAT, C4EnoylCoAMAT, FADHMAT)
   with sfmcadC6 = 1
28. vmcadC4: C4AcylCoAMAT [VMAT] <=> C4EnoylCoAMAT [VMAT] + FADHMAT [VMAT]
   modifiers: C12AcylCoAMAT [VMAT] (lowers the rate), C10AcylCoAMAT [VMAT] (lowers the rate), C8AcylCoAMAT [VMAT] (lowers the rate), C6AcylCoAMAT [VMAT] (lowers the rate), FADtMAT [VMAT] (raises the rate), C12EnoylCoAMAT [VMAT] (lowers the rate), C10EnoylCoAMAT [VMAT] (lowers the rate), C8EnoylCoAMAT [VMAT] (lowers the rate), C6EnoylCoAMAT [VMAT] (lowers the rate), C4AcylCoAMAT [VMAT], C4EnoylCoAMAT [VMAT], FADHMAT [VMAT]
   rate = MCAD(sfmcadC4, Vmcad, KmmcadC4AcylCoAMAT, KmmcadC12AcylCoAMAT, KmmcadC10AcylCoAMAT, KmmcadC8AcylCoAMAT, KmmcadC6AcylCoAMAT, KmmcadFAD, KmmcadC4EnoylCoAMAT, KmmcadC12EnoylCoAMAT, KmmcadC10EnoylCoAMAT, KmmcadC8EnoylCoAMAT, KmmcadC6EnoylCoAMAT, KmmcadFADH, Keqmcad, C4AcylCoAMAT, C12AcylCoAMAT, C10AcylCoAMAT, C8AcylCoAMAT, C6AcylCoAMAT, FADtMAT, C4EnoylCoAMAT, C12EnoylCoAMAT, C10EnoylCoAMAT, C8EnoylCoAMAT, C6EnoylCoAMAT, FADHMAT)
   with sfmcadC4 = 0.12
29. vscadC6: C6AcylCoAMAT [VMAT] <=> C6EnoylCoAMAT [VMAT] + FADHMAT [VMAT]
   modifiers: C4AcylCoAMAT [VMAT] (lowers the rate), FADtMAT [VMAT] (raises the rate), C4EnoylCoAMAT [VMAT] (lowers the rate), C6AcylCoAMAT [VMAT], C6EnoylCoAMAT [VMAT], FADHMAT [VMAT]
   rate = SCAD(sfscadC6, Vscad, KmscadC6AcylCoAMAT, KmscadC4AcylCoAMAT, KmscadFAD, KmscadC6EnoylCoAMAT, KmscadC4EnoylCoAMAT, KmscadFADH, Keqscad, C6AcylCoAMAT, C4AcylCoAMAT, FADtMAT, C6EnoylCoAMAT, C4EnoylCoAMAT, FADHMAT)
   with sfscadC6 = 0.3
30. vscadC4: C4AcylCoAMAT [VMAT] <=> C4EnoylCoAMAT [VMAT] + FADHMAT [VMAT]
   modifiers: C6AcylCoAMAT [VMAT] (lowers the rate), FADtMAT [VMAT] (raises the rate), C6EnoylCoAMAT [VMAT] (lowers the rate), C4AcylCoAMAT [VMAT], C4EnoylCoAMAT [VMAT], FADHMAT [VMAT]
   rate = SCAD(sfscadC4, Vscad, KmscadC4AcylCoAMAT, KmscadC6AcylCoAMAT, KmscadFAD, KmscadC4EnoylCoAMAT, KmscadC6EnoylCoAMAT, KmscadFADH, Keqscad, C4AcylCoAMAT, C6AcylCoAMAT, FADtMAT, C4EnoylCoAMAT, C6EnoylCoAMAT, FADHMAT)
   with sfscadC4 = 1
31. vcrotC16: C16EnoylCoAMAT [VMAT] <=> C16HydroxyacylCoAMAT [VMAT]
   modifiers: C14EnoylCoAMAT [VMAT] (lowers the rate), C12EnoylCoAMAT [VMAT] (lowers the rate), C10EnoylCoAMAT [VMAT] (lowers the rate), C8EnoylCoAMAT [VMAT] (lowers the rate), C6EnoylCoAMAT [VMAT] (lowers the rate), C4EnoylCoAMAT [VMAT] (lowers the rate), C14HydroxyacylCoAMAT [VMAT] (lowers the rate), C12HydroxyacylCoAMAT [VMAT] (lowers the rate), C10HydroxyacylCoAMAT [VMAT] (lowers the rate), C8HydroxyacylCoAMAT [VMAT] (lowers the rate), C6HydroxyacylCoAMAT [VMAT] (lowers the rate), C4HydroxyacylCoAMAT [VMAT] (lowers the rate), C4AcetoacylCoAMAT [VMAT] (lowers the rate), C16EnoylCoAMAT [VMAT], C16HydroxyacylCoAMAT [VMAT]
   rate = CROT(sfcrotC16, Vcrot, KmcrotC16EnoylCoAMAT, KmcrotC14EnoylCoAMAT, KmcrotC12EnoylCoAMAT, KmcrotC10EnoylCoAMAT, KmcrotC8EnoylCoAMAT, KmcrotC6EnoylCoAMAT, KmcrotC4EnoylCoAMAT, KmcrotC16HydroxyacylCoAMAT, KmcrotC14HydroxyacylCoAMAT, KmcrotC12HydroxyacylCoAMAT, KmcrotC10HydroxyacylCoAMAT, KmcrotC8HydroxyacylCoAMAT, KmcrotC6HydroxyacylCoAMAT, KmcrotC4HydroxyacylCoAMAT, KicrotC4AcetoacylCoA, Keqcrot, C16EnoylCoAMAT, C14EnoylCoAMAT, C12EnoylCoAMAT, C10EnoylCoAMAT, C8EnoylCoAMAT, C6EnoylCoAMAT, C4EnoylCoAMAT, C16HydroxyacylCoAMAT, C14HydroxyacylCoAMAT, C12HydroxyacylCoAMAT, C10HydroxyacylCoAMAT, C8HydroxyacylCoAMAT, C6HydroxyacylCoAMAT, C4HydroxyacylCoAMAT, C4AcetoacylCoAMAT)
   with sfcrotC16 = 0.13
32. vcrotC14: C14EnoylCoAMAT [VMAT] <=> C14HydroxyacylCoAMAT [VMAT]
   modifiers: C16EnoylCoAMAT [VMAT] (lowers the rate), C12EnoylCoAMAT [VMAT] (lowers the rate), C10EnoylCoAMAT [VMAT] (lowers the rate), C8EnoylCoAMAT [VMAT] (lowers the rate), C6EnoylCoAMAT [VMAT] (lowers the rate), C4EnoylCoAMAT [VMAT] (lowers the rate), C16HydroxyacylCoAMAT [VMAT] (lowers the rate), C12HydroxyacylCoAMAT [VMAT] (lowers the rate), C10HydroxyacylCoAMAT [VMAT] (lowers the rate), C8HydroxyacylCoAMAT [VMAT] (lowers the rate), C6HydroxyacylCoAMAT [VMAT] (lowers the rate), C4HydroxyacylCoAMAT [VMAT] (lowers the rate), C4AcetoacylCoAMAT [VMAT] (lowers the rate), C14EnoylCoAMAT [VMAT], C14HydroxyacylCoAMAT [VMAT]
   rate = CROT(sfcrotC14, Vcrot, KmcrotC14EnoylCoAMAT, KmcrotC16EnoylCoAMAT, KmcrotC12EnoylCoAMAT, KmcrotC10EnoylCoAMAT, KmcrotC8EnoylCoAMAT, KmcrotC6EnoylCoAMAT, KmcrotC4EnoylCoAMAT, KmcrotC14HydroxyacylCoAMAT, KmcrotC16HydroxyacylCoAMAT, KmcrotC12HydroxyacylCoAMAT, KmcrotC10HydroxyacylCoAMAT, KmcrotC8HydroxyacylCoAMAT, KmcrotC6HydroxyacylCoAMAT, KmcrotC4HydroxyacylCoAMAT, KicrotC4AcetoacylCoA, Keqcrot, C14EnoylCoAMAT, C16EnoylCoAMAT, C12EnoylCoAMAT, C10EnoylCoAMAT, C8EnoylCoAMAT, C6EnoylCoAMAT, C4EnoylCoAMAT, C14HydroxyacylCoAMAT, C16HydroxyacylCoAMAT, C12HydroxyacylCoAMAT, C10HydroxyacylCoAMAT, C8HydroxyacylCoAMAT, C6HydroxyacylCoAMAT, C4HydroxyacylCoAMAT, C4AcetoacylCoAMAT)
   with sfcrotC14 = 0.2
33. vcrotC12: C12EnoylCoAMAT [VMAT] <=> C12HydroxyacylCoAMAT [VMAT]
   modifiers: C16EnoylCoAMAT [VMAT] (lowers the rate), C14EnoylCoAMAT [VMAT] (lowers the rate), C10EnoylCoAMAT [VMAT] (lowers the rate), C8EnoylCoAMAT [VMAT] (lowers the rate), C6EnoylCoAMAT [VMAT] (lowers the rate), C4EnoylCoAMAT [VMAT] (lowers the rate), C16HydroxyacylCoAMAT [VMAT] (lowers the rate), C14HydroxyacylCoAMAT [VMAT] (lowers the rate), C10HydroxyacylCoAMAT [VMAT] (lowers the rate), C8HydroxyacylCoAMAT [VMAT] (lowers the rate), C6HydroxyacylCoAMAT [VMAT] (lowers the rate), C4HydroxyacylCoAMAT [VMAT] (lowers the rate), C4AcetoacylCoAMAT [VMAT] (lowers the rate), C12EnoylCoAMAT [VMAT], C12HydroxyacylCoAMAT [VMAT]
   rate = CROT(sfcrotC12, Vcrot, KmcrotC12EnoylCoAMAT, KmcrotC16EnoylCoAMAT, KmcrotC14EnoylCoAMAT, KmcrotC10EnoylCoAMAT, KmcrotC8EnoylCoAMAT, KmcrotC6EnoylCoAMAT, KmcrotC4EnoylCoAMAT, KmcrotC12HydroxyacylCoAMAT, KmcrotC16HydroxyacylCoAMAT, KmcrotC14HydroxyacylCoAMAT, KmcrotC10HydroxyacylCoAMAT, KmcrotC8HydroxyacylCoAMAT, KmcrotC6HydroxyacylCoAMAT, KmcrotC4HydroxyacylCoAMAT, KicrotC4AcetoacylCoA, Keqcrot, C12EnoylCoAMAT, C16EnoylCoAMAT, C14EnoylCoAMAT, C10EnoylCoAMAT, C8EnoylCoAMAT, C6EnoylCoAMAT, C4EnoylCoAMAT, C12HydroxyacylCoAMAT, C16HydroxyacylCoAMAT, C14HydroxyacylCoAMAT, C10HydroxyacylCoAMAT, C8HydroxyacylCoAMAT, C6HydroxyacylCoAMAT, C4HydroxyacylCoAMAT, C4AcetoacylCoAMAT)
   with sfcrotC12 = 0.25
34. vcrotC10: C10EnoylCoAMAT [VMAT] <=> C10HydroxyacylCoAMAT [VMAT]
   modifiers: C16EnoylCoAMAT [VMAT] (lowers the rate), C14EnoylCoAMAT [VMAT] (lowers the rate), C12EnoylCoAMAT [VMAT] (lowers the rate), C8EnoylCoAMAT [VMAT] (lowers the rate), C6EnoylCoAMAT [VMAT] (lowers the rate), C4EnoylCoAMAT [VMAT] (lowers the rate), C16HydroxyacylCoAMAT [VMAT] (lowers the rate), C14HydroxyacylCoAMAT [VMAT] (lowers the rate), C12HydroxyacylCoAMAT [VMAT] (lowers the rate), C8HydroxyacylCoAMAT [VMAT] (lowers the rate), C6HydroxyacylCoAMAT [VMAT] (lowers the rate), C4HydroxyacylCoAMAT [VMAT] (lowers the rate), C4AcetoacylCoAMAT [VMAT] (lowers the rate), C10EnoylCoAMAT [VMAT], C10HydroxyacylCoAMAT [VMAT]
   rate = CROT(sfcrotC10, Vcrot, KmcrotC10EnoylCoAMAT, KmcrotC16EnoylCoAMAT, KmcrotC14EnoylCoAMAT, KmcrotC12EnoylCoAMAT, KmcrotC8EnoylCoAMAT, KmcrotC6EnoylCoAMAT, KmcrotC4EnoylCoAMAT, KmcrotC10HydroxyacylCoAMAT, KmcrotC16HydroxyacylCoAMAT, KmcrotC14HydroxyacylCoAMAT, KmcrotC12HydroxyacylCoAMAT, KmcrotC8HydroxyacylCoAMAT, KmcrotC6HydroxyacylCoAMAT, KmcrotC4HydroxyacylCoAMAT, KicrotC4AcetoacylCoA, Keqcrot, C10EnoylCoAMAT, C16EnoylCoAMAT, C14EnoylCoAMAT, C12EnoylCoAMAT, C8EnoylCoAMAT, C6EnoylCoAMAT, C4EnoylCoAMAT, C10HydroxyacylCoAMAT, C16HydroxyacylCoAMAT, C14HydroxyacylCoAMAT, C12HydroxyacylCoAMAT, C8HydroxyacylCoAMAT, C6HydroxyacylCoAMAT, C4HydroxyacylCoAMAT, C4AcetoacylCoAMAT)
   with sfcrotC10 = 0.33
35. vcrotC8: C8EnoylCoAMAT [VMAT] <=> C8HydroxyacylCoAMAT [VMAT]
   modifiers: C16EnoylCoAMAT [VMAT] (lowers the rate), C14EnoylCoAMAT [VMAT] (lowers the rate), C12EnoylCoAMAT [VMAT] (lowers the rate), C10EnoylCoAMAT [VMAT] (lowers the rate), C6EnoylCoAMAT [VMAT] (lowers the rate), C4EnoylCoAMAT [VMAT] (lowers the rate), C16HydroxyacylCoAMAT [VMAT] (lowers the rate), C14HydroxyacylCoAMAT [VMAT] (lowers the rate), C12HydroxyacylCoAMAT [VMAT] (lowers the rate), C10HydroxyacylCoAMAT [VMAT] (lowers the rate), C6HydroxyacylCoAMAT [VMAT] (lowers the rate), C4HydroxyacylCoAMAT [VMAT] (lowers the rate), C4AcetoacylCoAMAT [VMAT] (lowers the rate), C8EnoylCoAMAT [VMAT], C8HydroxyacylCoAMAT [VMAT]
   rate = CROT(sfcrotC8, Vcrot, KmcrotC8EnoylCoAMAT, KmcrotC16EnoylCoAMAT, KmcrotC14EnoylCoAMAT, KmcrotC12EnoylCoAMAT, KmcrotC10EnoylCoAMAT, KmcrotC6EnoylCoAMAT, KmcrotC4EnoylCoAMAT, KmcrotC8HydroxyacylCoAMAT, KmcrotC16HydroxyacylCoAMAT, KmcrotC14HydroxyacylCoAMAT, KmcrotC12HydroxyacylCoAMAT, KmcrotC10HydroxyacylCoAMAT, KmcrotC6HydroxyacylCoAMAT, KmcrotC4HydroxyacylCoAMAT, KicrotC4AcetoacylCoA, Keqcrot, C8EnoylCoAMAT, C16EnoylCoAMAT, C14EnoylCoAMAT, C12EnoylCoAMAT, C10EnoylCoAMAT, C6EnoylCoAMAT, C4EnoylCoAMAT, C8HydroxyacylCoAMAT, C16HydroxyacylCoAMAT, C14HydroxyacylCoAMAT, C12HydroxyacylCoAMAT, C10HydroxyacylCoAMAT, C6HydroxyacylCoAMAT, C4HydroxyacylCoAMAT, C4AcetoacylCoAMAT)
   with sfcrotC8 = 0.58
36. vcrotC6: C6EnoylCoAMAT [VMAT] <=> C6HydroxyacylCoAMAT [VMAT]
   modifiers: C16EnoylCoAMAT [VMAT] (lowers the rate), C14EnoylCoAMAT [VMAT] (lowers the rate), C12EnoylCoAMAT [VMAT] (lowers the rate), C10EnoylCoAMAT [VMAT] (lowers the rate), C8EnoylCoAMAT [VMAT] (lowers the rate), C4EnoylCoAMAT [VMAT] (lowers the rate), C16HydroxyacylCoAMAT [VMAT] (lowers the rate), C14HydroxyacylCoAMAT [VMAT] (lowers the rate), C12HydroxyacylCoAMAT [VMAT] (lowers the rate), C10HydroxyacylCoAMAT [VMAT] (lowers the rate), C8HydroxyacylCoAMAT [VMAT] (lowers the rate), C4HydroxyacylCoAMAT [VMAT] (lowers the rate), C4AcetoacylCoAMAT [VMAT] (lowers the rate), C6EnoylCoAMAT [VMAT], C6HydroxyacylCoAMAT [VMAT]
   rate = CROT(sfcrotC6, Vcrot, KmcrotC6EnoylCoAMAT, KmcrotC16EnoylCoAMAT, KmcrotC14EnoylCoAMAT, KmcrotC12EnoylCoAMAT, KmcrotC10EnoylCoAMAT, KmcrotC8EnoylCoAMAT, KmcrotC4EnoylCoAMAT, KmcrotC6HydroxyacylCoAMAT, KmcrotC16HydroxyacylCoAMAT, KmcrotC14HydroxyacylCoAMAT, KmcrotC12HydroxyacylCoAMAT, KmcrotC10HydroxyacylCoAMAT, KmcrotC8HydroxyacylCoAMAT, KmcrotC4HydroxyacylCoAMAT, KicrotC4AcetoacylCoA, Keqcrot, C6EnoylCoAMAT, C16EnoylCoAMAT, C14EnoylCoAMAT, C12EnoylCoAMAT, C10EnoylCoAMAT, C8EnoylCoAMAT, C4EnoylCoAMAT, C6HydroxyacylCoAMAT, C16HydroxyacylCoAMAT, C14HydroxyacylCoAMAT, C12HydroxyacylCoAMAT, C10HydroxyacylCoAMAT, C8HydroxyacylCoAMAT, C4HydroxyacylCoAMAT, C4AcetoacylCoAMAT)
   with sfcrotC6 = 0.83
37. vcrotC4: C4EnoylCoAMAT [VMAT] <=> C4HydroxyacylCoAMAT [VMAT]
   modifiers: C16EnoylCoAMAT [VMAT] (lowers the rate), C14EnoylCoAMAT [VMAT] (lowers the rate), C12EnoylCoAMAT [VMAT] (lowers the rate), C10EnoylCoAMAT [VMAT] (lowers the rate), C8EnoylCoAMAT [VMAT] (lowers the rate), C6EnoylCoAMAT [VMAT] (lowers the rate), C16HydroxyacylCoAMAT [VMAT] (lowers the rate), C14HydroxyacylCoAMAT [VMAT] (lowers the rate), C12HydroxyacylCoAMAT [VMAT] (lowers the rate), C10HydroxyacylCoAMAT [VMAT] (lowers the rate), C8HydroxyacylCoAMAT [VMAT] (lowers the rate), C6HydroxyacylCoAMAT [VMAT] (lowers the rate), C4AcetoacylCoAMAT [VMAT] (lowers the rate), C4EnoylCoAMAT [VMAT], C4HydroxyacylCoAMAT [VMAT]
   rate = CROT(sfcrotC4, Vcrot, KmcrotC4EnoylCoAMAT, KmcrotC16EnoylCoAMAT, KmcrotC14EnoylCoAMAT, KmcrotC12EnoylCoAMAT, KmcrotC10EnoylCoAMAT, KmcrotC8EnoylCoAMAT, KmcrotC6EnoylCoAMAT, KmcrotC4HydroxyacylCoAMAT, KmcrotC16HydroxyacylCoAMAT, KmcrotC14HydroxyacylCoAMAT, KmcrotC12HydroxyacylCoAMAT, KmcrotC10HydroxyacylCoAMAT, KmcrotC8HydroxyacylCoAMAT, KmcrotC6HydroxyacylCoAMAT, KicrotC4AcetoacylCoA, Keqcrot, C4EnoylCoAMAT, C16EnoylCoAMAT, C14EnoylCoAMAT, C12EnoylCoAMAT, C10EnoylCoAMAT, C8EnoylCoAMAT, C6EnoylCoAMAT, C4HydroxyacylCoAMAT, C16HydroxyacylCoAMAT, C14HydroxyacylCoAMAT, C12HydroxyacylCoAMAT, C10HydroxyacylCoAMAT, C8HydroxyacylCoAMAT, C6HydroxyacylCoAMAT, C4AcetoacylCoAMAT)
   with sfcrotC4 = 1
38. vmschadC16: C16HydroxyacylCoAMAT [VMAT] <=> C16KetoacylCoAMAT [VMAT] + NADHMAT [VMAT]
   modifiers: C14HydroxyacylCoAMAT [VMAT] (lowers the rate), C12HydroxyacylCoAMAT [VMAT] (lowers the rate), C10HydroxyacylCoAMAT [VMAT] (lowers the rate), C8HydroxyacylCoAMAT [VMAT] (lowers the rate), C6HydroxyacylCoAMAT [VMAT] (lowers the rate), C4HydroxyacylCoAMAT [VMAT] (lowers the rate), NADtMAT [VMAT] (raises the rate), C14KetoacylCoAMAT [VMAT] (lowers the rate), C12KetoacylCoAMAT [VMAT] (lowers the rate), C10KetoacylCoAMAT [VMAT] (lowers the rate), C8KetoacylCoAMAT [VMAT] (lowers the rate), C6KetoacylCoAMAT [VMAT] (lowers the rate), C4AcetoacylCoAMAT [VMAT] (lowers the rate), C16HydroxyacylCoAMAT [VMAT], C16KetoacylCoAMAT [VMAT], NADHMAT [VMAT]
   rate = MSCHAD(sfmschadC16, Vmschad, KmmschadC16HydroxyacylCoAMAT, KmmschadC14HydroxyacylCoAMAT, KmmschadC12HydroxyacylCoAMAT, KmmschadC10HydroxyacylCoAMAT, KmmschadC8HydroxyacylCoAMAT, KmmschadC6HydroxyacylCoAMAT, KmmschadC4HydroxyacylCoAMAT, KmmschadNADMAT, KmmschadC16KetoacylCoAMAT, KmmschadC14KetoacylCoAMAT, KmmschadC12KetoacylCoAMAT, KmmschadC10KetoacylCoAMAT, KmmschadC8KetoacylCoAMAT, KmmschadC6KetoacylCoAMAT, KmmschadC4AcetoacylCoAMAT, KmmschadNADHMAT, Keqmschad, C16HydroxyacylCoAMAT, C14HydroxyacylCoAMAT, C12HydroxyacylCoAMAT, C10HydroxyacylCoAMAT, C8HydroxyacylCoAMAT, C6HydroxyacylCoAMAT, C4HydroxyacylCoAMAT, NADtMAT, C16KetoacylCoAMAT, C14KetoacylCoAMAT, C12KetoacylCoAMAT, C10KetoacylCoAMAT, C8KetoacylCoAMAT, C6KetoacylCoAMAT, C4AcetoacylCoAMAT, NADHMAT)
   with sfmschadC16 = 0.6
39. vmschadC14: C14HydroxyacylCoAMAT [VMAT] <=> C14KetoacylCoAMAT [VMAT] + NADHMAT [VMAT]
   modifiers: C16HydroxyacylCoAMAT [VMAT] (lowers the rate), C12HydroxyacylCoAMAT [VMAT] (lowers the rate), C10HydroxyacylCoAMAT [VMAT] (lowers the rate), C8HydroxyacylCoAMAT [VMAT] (lowers the rate), C6HydroxyacylCoAMAT [VMAT] (lowers the rate), C4HydroxyacylCoAMAT [VMAT] (lowers the rate), NADtMAT [VMAT] (raises the rate), C16KetoacylCoAMAT [VMAT] (lowers the rate), C12KetoacylCoAMAT [VMAT] (lowers the rate), C10KetoacylCoAMAT [VMAT] (lowers the rate), C8KetoacylCoAMAT [VMAT] (lowers the rate), C6KetoacylCoAMAT [VMAT] (lowers the rate), C4AcetoacylCoAMAT [VMAT] (lowers the rate), C14HydroxyacylCoAMAT [VMAT], C14KetoacylCoAMAT [VMAT], NADHMAT [VMAT]
   rate = MSCHAD(sfmschadC14, Vmschad, KmmschadC14HydroxyacylCoAMAT, KmmschadC16HydroxyacylCoAMAT, KmmschadC12HydroxyacylCoAMAT, KmmschadC10HydroxyacylCoAMAT, KmmschadC8HydroxyacylCoAMAT, KmmschadC6HydroxyacylCoAMAT, KmmschadC4HydroxyacylCoAMAT, KmmschadNADMAT, KmmschadC14KetoacylCoAMAT, KmmschadC16KetoacylCoAMAT, KmmschadC12KetoacylCoAMAT, KmmschadC10KetoacylCoAMAT, KmmschadC8KetoacylCoAMAT, KmmschadC6KetoacylCoAMAT, KmmschadC4AcetoacylCoAMAT, KmmschadNADHMAT, Keqmschad, C14HydroxyacylCoAMAT, C16HydroxyacylCoAMAT, C12HydroxyacylCoAMAT, C10HydroxyacylCoAMAT, C8HydroxyacylCoAMAT, C6HydroxyacylCoAMAT, C4HydroxyacylCoAMAT, NADtMAT, C14KetoacylCoAMAT, C16KetoacylCoAMAT, C12KetoacylCoAMAT, C10KetoacylCoAMAT, C8KetoacylCoAMAT, C6KetoacylCoAMAT, C4AcetoacylCoAMAT, NADHMAT)
   with sfmschadC14 = 0.5
40. vmschadC12: C12HydroxyacylCoAMAT [VMAT] <=> C12KetoacylCoAMAT [VMAT] + NADHMAT [VMAT]
   modifiers: C16HydroxyacylCoAMAT [VMAT] (lowers the rate), C14HydroxyacylCoAMAT [VMAT] (lowers the rate), C10HydroxyacylCoAMAT [VMAT] (lowers the rate), C8HydroxyacylCoAMAT [VMAT] (lowers the rate), C6HydroxyacylCoAMAT [VMAT] (lowers the rate), C4HydroxyacylCoAMAT [VMAT] (lowers the rate), NADtMAT [VMAT] (raises the rate), C16KetoacylCoAMAT [VMAT] (lowers the rate), C14KetoacylCoAMAT [VMAT] (lowers the rate), C10KetoacylCoAMAT [VMAT] (lowers the rate), C8KetoacylCoAMAT [VMAT] (lowers the rate), C6KetoacylCoAMAT [VMAT] (lowers the rate), C4AcetoacylCoAMAT [VMAT] (lowers the rate), C12HydroxyacylCoAMAT [VMAT], C12KetoacylCoAMAT [VMAT], NADHMAT [VMAT]
   rate = MSCHAD(sfmschadC12, Vmschad, KmmschadC12HydroxyacylCoAMAT, KmmschadC16HydroxyacylCoAMAT, KmmschadC14HydroxyacylCoAMAT, KmmschadC10HydroxyacylCoAMAT, KmmschadC8HydroxyacylCoAMAT, KmmschadC6HydroxyacylCoAMAT, KmmschadC4HydroxyacylCoAMAT, KmmschadNADMAT, KmmschadC12KetoacylCoAMAT, KmmschadC16KetoacylCoAMAT, KmmschadC14KetoacylCoAMAT, KmmschadC10KetoacylCoAMAT, KmmschadC8KetoacylCoAMAT, KmmschadC6KetoacylCoAMAT, KmmschadC4AcetoacylCoAMAT, KmmschadNADHMAT, Keqmschad, C12HydroxyacylCoAMAT, C16HydroxyacylCoAMAT, C14HydroxyacylCoAMAT, C10HydroxyacylCoAMAT, C8HydroxyacylCoAMAT, C6HydroxyacylCoAMAT, C4HydroxyacylCoAMAT, NADtMAT, C12KetoacylCoAMAT, C16KetoacylCoAMAT, C14KetoacylCoAMAT, C10KetoacylCoAMAT, C8KetoacylCoAMAT, C6KetoacylCoAMAT, C4AcetoacylCoAMAT, NADHMAT)
   with sfmschadC12 = 0.43
41. vmschadC10: C10HydroxyacylCoAMAT [VMAT] <=> C10KetoacylCoAMAT [VMAT] + NADHMAT [VMAT]
   modifiers: C16HydroxyacylCoAMAT [VMAT] (lowers the rate), C14HydroxyacylCoAMAT [VMAT] (lowers the rate), C12HydroxyacylCoAMAT [VMAT] (lowers the rate), C8HydroxyacylCoAMAT [VMAT] (lowers the rate), C6HydroxyacylCoAMAT [VMAT] (lowers the rate), C4HydroxyacylCoAMAT [VMAT] (lowers the rate), NADtMAT [VMAT] (raises the rate), C16KetoacylCoAMAT [VMAT] (lowers the rate), C14KetoacylCoAMAT [VMAT] (lowers the rate), C12KetoacylCoAMAT [VMAT] (lowers the rate), C8KetoacylCoAMAT [VMAT] (lowers the rate), C6KetoacylCoAMAT [VMAT] (lowers the rate), C4AcetoacylCoAMAT [VMAT] (lowers the rate), C10HydroxyacylCoAMAT [VMAT], C10KetoacylCoAMAT [VMAT], NADHMAT [VMAT]
   rate = MSCHAD(sfmschadC10, Vmschad, KmmschadC10HydroxyacylCoAMAT, KmmschadC16HydroxyacylCoAMAT, KmmschadC14HydroxyacylCoAMAT, KmmschadC12HydroxyacylCoAMAT, KmmschadC8HydroxyacylCoAMAT, KmmschadC6HydroxyacylCoAMAT, KmmschadC4HydroxyacylCoAMAT, KmmschadNADMAT, KmmschadC10KetoacylCoAMAT, KmmschadC16KetoacylCoAMAT, KmmschadC14KetoacylCoAMAT, KmmschadC12KetoacylCoAMAT, KmmschadC8KetoacylCoAMAT, KmmschadC6KetoacylCoAMAT, KmmschadC4AcetoacylCoAMAT, KmmschadNADHMAT, Keqmschad, C10HydroxyacylCoAMAT, C16HydroxyacylCoAMAT, C14HydroxyacylCoAMAT, C12HydroxyacylCoAMAT, C8HydroxyacylCoAMAT, C6HydroxyacylCoAMAT, C4HydroxyacylCoAMAT, NADtMAT, C10KetoacylCoAMAT, C16KetoacylCoAMAT, C14KetoacylCoAMAT, C12KetoacylCoAMAT, C8KetoacylCoAMAT, C6KetoacylCoAMAT, C4AcetoacylCoAMAT, NADHMAT)
   with sfmschadC10 = 0.64
42. vmschadC8: C8HydroxyacylCoAMAT [VMAT] <=> C8KetoacylCoAMAT [VMAT] + NADHMAT [VMAT]
   modifiers: C16HydroxyacylCoAMAT [VMAT] (lowers the rate), C14HydroxyacylCoAMAT [VMAT] (lowers the rate), C12HydroxyacylCoAMAT [VMAT] (lowers the rate), C10HydroxyacylCoAMAT [VMAT] (lowers the rate), C6HydroxyacylCoAMAT [VMAT] (lowers the rate), C4HydroxyacylCoAMAT [VMAT] (lowers the rate), NADtMAT [VMAT] (raises the rate), C16KetoacylCoAMAT [VMAT] (lowers the rate), C14KetoacylCoAMAT [VMAT] (lowers the rate), C12KetoacylCoAMAT [VMAT] (lowers the rate), C10KetoacylCoAMAT [VMAT] (lowers the rate), C6KetoacylCoAMAT [VMAT] (lowers the rate), C4AcetoacylCoAMAT [VMAT] (lowers the rate), C8HydroxyacylCoAMAT [VMAT], C8KetoacylCoAMAT [VMAT], NADHMAT [VMAT]
   rate = MSCHAD(sfmschadC8, Vmschad, KmmschadC8HydroxyacylCoAMAT, KmmschadC16HydroxyacylCoAMAT, KmmschadC14HydroxyacylCoAMAT, KmmschadC12HydroxyacylCoAMAT, KmmschadC10HydroxyacylCoAMAT, KmmschadC6HydroxyacylCoAMAT, KmmschadC4HydroxyacylCoAMAT, KmmschadNADMAT, KmmschadC8KetoacylCoAMAT, KmmschadC16KetoacylCoAMAT, KmmschadC14KetoacylCoAMAT, KmmschadC12KetoacylCoAMAT, KmmschadC10KetoacylCoAMAT, KmmschadC6KetoacylCoAMAT, KmmschadC4AcetoacylCoAMAT, KmmschadNADHMAT, Keqmschad, C8HydroxyacylCoAMAT, C16HydroxyacylCoAMAT, C14HydroxyacylCoAMAT, C12HydroxyacylCoAMAT, C10HydroxyacylCoAMAT, C6HydroxyacylCoAMAT, C4HydroxyacylCoAMAT, NADtMAT, C8KetoacylCoAMAT, C16KetoacylCoAMAT, C14KetoacylCoAMAT, C12KetoacylCoAMAT, C10KetoacylCoAMAT, C6KetoacylCoAMAT, C4AcetoacylCoAMAT, NADHMAT)
   with sfmschadC8 = 0.89
43. vmschadC6: C6HydroxyacylCoAMAT [VMAT] <=> C6KetoacylCoAMAT [VMAT] + NADHMAT [VMAT]
   modifiers: C16HydroxyacylCoAMAT [VMAT] (lowers the rate), C14HydroxyacylCoAMAT [VMAT] (lowers the rate), C12HydroxyacylCoAMAT [VMAT] (lowers the rate), C10HydroxyacylCoAMAT [VMAT] (lowers the rate), C8HydroxyacylCoAMAT [VMAT] (lowers the rate), C4HydroxyacylCoAMAT [VMAT] (lowers the rate), NADtMAT [VMAT] (raises the rate), C16KetoacylCoAMAT [VMAT] (lowers the rate), C14KetoacylCoAMAT [VMAT] (lowers the rate), C12KetoacylCoAMAT [VMAT] (lowers the rate), C10KetoacylCoAMAT [VMAT] (lowers the rate), C8KetoacylCoAMAT [VMAT] (lowers the rate), C4AcetoacylCoAMAT [VMAT] (lowers the rate), C6HydroxyacylCoAMAT [VMAT], C6KetoacylCoAMAT [VMAT], NADHMAT [VMAT]
   rate = MSCHAD(sfmschadC6, Vmschad, KmmschadC6HydroxyacylCoAMAT, KmmschadC16HydroxyacylCoAMAT, KmmschadC14HydroxyacylCoAMAT, KmmschadC12HydroxyacylCoAMAT, KmmschadC10HydroxyacylCoAMAT, KmmschadC8HydroxyacylCoAMAT, KmmschadC4HydroxyacylCoAMAT, KmmschadNADMAT, KmmschadC6KetoacylCoAMAT, KmmschadC16KetoacylCoAMAT, KmmschadC14KetoacylCoAMAT, KmmschadC12KetoacylCoAMAT, KmmschadC10KetoacylCoAMAT, KmmschadC8KetoacylCoAMAT, KmmschadC4AcetoacylCoAMAT, KmmschadNADHMAT, Keqmschad, C6HydroxyacylCoAMAT, C16HydroxyacylCoAMAT, C14HydroxyacylCoAMAT, C12HydroxyacylCoAMAT, C10HydroxyacylCoAMAT, C8HydroxyacylCoAMAT, C4HydroxyacylCoAMAT, NADtMAT, C6KetoacylCoAMAT, C16KetoacylCoAMAT, C14KetoacylCoAMAT, C12KetoacylCoAMAT, C10KetoacylCoAMAT, C8KetoacylCoAMAT, C4AcetoacylCoAMAT, NADHMAT)
   with sfmschadC6 = 1
44. vmschadC4: C4HydroxyacylCoAMAT [VMAT] <=> C4AcetoacylCoAMAT [VMAT] + NADHMAT [VMAT]
   modifiers: C16HydroxyacylCoAMAT [VMAT] (lowers the rate), C14HydroxyacylCoAMAT [VMAT] (lowers the rate), C12HydroxyacylCoAMAT [VMAT] (lowers the rate), C10HydroxyacylCoAMAT [VMAT] (lowers the rate), C8HydroxyacylCoAMAT [VMAT] (lowers the rate), C6HydroxyacylCoAMAT [VMAT] (lowers the rate), NADtMAT [VMAT] (raises the rate), C16KetoacylCoAMAT [VMAT] (lowers the rate), C14KetoacylCoAMAT [VMAT] (lowers the rate), C12KetoacylCoAMAT [VMAT] (lowers the rate), C10KetoacylCoAMAT [VMAT] (lowers the rate), C8KetoacylCoAMAT [VMAT] (lowers the rate), C6KetoacylCoAMAT [VMAT] (lowers the rate), C4HydroxyacylCoAMAT [VMAT], C4AcetoacylCoAMAT [VMAT], NADHMAT [VMAT]
   rate = MSCHAD(sfmschadC4, Vmschad, KmmschadC4HydroxyacylCoAMAT, KmmschadC16HydroxyacylCoAMAT, KmmschadC14HydroxyacylCoAMAT, KmmschadC12HydroxyacylCoAMAT, KmmschadC10HydroxyacylCoAMAT, KmmschadC8HydroxyacylCoAMAT, KmmschadC6HydroxyacylCoAMAT, KmmschadNADMAT, KmmschadC4AcetoacylCoAMAT, KmmschadC16KetoacylCoAMAT, KmmschadC14KetoacylCoAMAT, KmmschadC12KetoacylCoAMAT, KmmschadC10KetoacylCoAMAT, KmmschadC8KetoacylCoAMAT, KmmschadC6KetoacylCoAMAT, KmmschadNADHMAT, Keqmschad, C4HydroxyacylCoAMAT, C16HydroxyacylCoAMAT, C14HydroxyacylCoAMAT, C12HydroxyacylCoAMAT, C10HydroxyacylCoAMAT, C8HydroxyacylCoAMAT, C6HydroxyacylCoAMAT, NADtMAT, C4AcetoacylCoAMAT, C16KetoacylCoAMAT, C14KetoacylCoAMAT, C12KetoacylCoAMAT, C10KetoacylCoAMAT, C8KetoacylCoAMAT, C6KetoacylCoAMAT, NADHMAT)
   with sfmschadC4 = 0.67
45. vmckatC16: C16KetoacylCoAMAT [VMAT] <=> C14AcylCoAMAT [VMAT] + AcetylCoAMAT [VMAT]
   modifiers: C14KetoacylCoAMAT [VMAT], C12KetoacylCoAMAT [VMAT], C10KetoacylCoAMAT [VMAT], C8KetoacylCoAMAT [VMAT], C6KetoacylCoAMAT [VMAT], C4AcetoacylCoAMAT [VMAT], CoAMAT [VMAT], C16AcylCoAMAT [VMAT], C12AcylCoAMAT [VMAT], C10AcylCoAMAT [VMAT], C8AcylCoAMAT [VMAT], C6AcylCoAMAT [VMAT], C4AcylCoAMAT [VMAT], C16KetoacylCoAMAT [VMAT], C14AcylCoAMAT [VMAT], AcetylCoAMAT [VMAT]
   rate = MCKATA(sfmckatC16, Vmckat, KmmckatC16KetoacylCoAMAT, KmmckatC14KetoacylCoAMAT, KmmckatC12KetoacylCoAMAT, KmmckatC10KetoacylCoAMAT, KmmckatC8KetoacylCoAMAT, KmmckatC6KetoacylCoAMAT, KmmckatC4AcetoacylCoAMAT, KmmckatCoAMAT, KmmckatC14AcylCoAMAT, KmmckatC16AcylCoAMAT, KmmckatC12AcylCoAMAT, KmmckatC10AcylCoAMAT, KmmckatC8AcylCoAMAT, KmmckatC6AcylCoAMAT, KmmckatC4AcylCoAMAT, KmmckatAcetylCoAMAT, Keqmckat, C16KetoacylCoAMAT, C14KetoacylCoAMAT, C12KetoacylCoAMAT, C10KetoacylCoAMAT, C8KetoacylCoAMAT, C6KetoacylCoAMAT, C4AcetoacylCoAMAT, CoAMAT, C14AcylCoAMAT, C16AcylCoAMAT, C12AcylCoAMAT, C10AcylCoAMAT, C8AcylCoAMAT, C6AcylCoAMAT, C4AcylCoAMAT, AcetylCoAMAT)
   with sfmckatC16 = 0
46. vmckatC14: C14KetoacylCoAMAT [VMAT] <=> C12AcylCoAMAT [VMAT] + AcetylCoAMAT [VMAT]
   modifiers: C16KetoacylCoAMAT [VMAT] (lowers the rate), C12KetoacylCoAMAT [VMAT] (lowers the rate), C10KetoacylCoAMAT [VMAT] (lowers the rate), C8KetoacylCoAMAT [VMAT] (lowers the rate), C6KetoacylCoAMAT [VMAT] (lowers the rate), C4AcetoacylCoAMAT [VMAT] (lowers the rate), CoAMAT [VMAT] (raises the rate), C16AcylCoAMAT [VMAT] (lowers the rate), C14AcylCoAMAT [VMAT] (lowers the rate), C10AcylCoAMAT [VMAT] (lowers the rate), C8AcylCoAMAT [VMAT] (lowers the rate), C6AcylCoAMAT [VMAT] (lowers the rate), C4AcylCoAMAT [VMAT] (lowers the rate), C14KetoacylCoAMAT [VMAT], C12AcylCoAMAT [VMAT], AcetylCoAMAT [VMAT]
   rate = MCKATA(sfmckatC14, Vmckat, KmmckatC14KetoacylCoAMAT, KmmckatC16KetoacylCoAMAT, KmmckatC12KetoacylCoAMAT, KmmckatC10KetoacylCoAMAT, KmmckatC8KetoacylCoAMAT, KmmckatC6KetoacylCoAMAT, KmmckatC4AcetoacylCoAMAT, KmmckatCoAMAT, KmmckatC12AcylCoAMAT, KmmckatC16AcylCoAMAT, KmmckatC14AcylCoAMAT, KmmckatC10AcylCoAMAT, KmmckatC8AcylCoAMAT, KmmckatC6AcylCoAMAT, KmmckatC4AcylCoAMAT, KmmckatAcetylCoAMAT, Keqmckat, C14KetoacylCoAMAT, C16KetoacylCoAMAT, C12KetoacylCoAMAT, C10KetoacylCoAMAT, C8KetoacylCoAMAT, C6KetoacylCoAMAT, C4AcetoacylCoAMAT, CoAMAT, C12AcylCoAMAT, C16AcylCoAMAT, C14AcylCoAMAT, C10AcylCoAMAT, C8AcylCoAMAT, C6AcylCoAMAT, C4AcylCoAMAT, AcetylCoAMAT)
   with sfmckatC14 = 0.2